Organism: Homo sapiens
Source: iPTMnet

Substrates (acetylation sites) (1):
- IRF7 (interferon regulatory factor 7): K92 (UniProt); PMID 12374802

Enzyme: KAT2B (lysine acetyltransferase 2B)
